Type: complex
Organism: Homo sapiens

Targets:
1. [this complex] up-regulates Membrane_fusion (phenotype) (indirect). PMID 22767500
2. [this complex] up-regulates Platelet_degranulation (phenotype) (indirect). PMID 22767500

Regulator: STX11-SNAP23 SNARE complex
Identifier: SIGNOR-C272
Members: SNAP23, STX11